Endocrine and Targeted Therapy for Hormone-Receptor-Positive, HER2-Negative Advanced Breast Cancer: Insights to Sequencing Treatment and Overcoming Resistance Based on Clinical Trials.
Endocrine and Targeted Therapy for Hormone-Receptor-Positive, HER2-Negative Advanced Breast Cancer: Insights to Sequencing Treatment and Overcoming Resistance Based on Clinical Trials. Rola El Sayed, et al. Front Oncol. 2019;9:510. PMC6597942, F3

Two regions in the ER are involved in the process described in : activation function 1 (AF1), which is activated by growth factors acting via the mitogen-activated protein kinase [MAPK] pathway, and activation function 2 (AF2), which is activated by estrogen (, ).

Text mining of the figure suggests these Homo sapiens genes: MAPK11, EFNA5, MAPK1, MAPK3, MAPK8, MAPK10, MAPK13, MAPK12, MAPK9, MAPK14
